Source: MetaCyc pathway diagram

Processes:
1. chorismate => 4-hydroxybenzoate + pyruvate
   catalysed by: 01240; 17820; chorismate lyase; UbiC (inhibited by 4-hydroxybenzoate, 3-(carboxymethylaminomethyl)-4-hydroxybenzoate, 4-hydroxybenzaldehyde, vanillate); Rv2949c; UbiC
2. all-trans-octaprenyl diphosphate + 4-hydroxybenzoate => 3-octaprenyl-4-hydroxybenzoate + diphosphate
   catalysed by: UbiA [plasma membrane] (needs or is activated by Mg2+ [plasma membrane], CHAPS [plasma membrane]) (inhibited by deoxycholate [plasma membrane], Triton X-100 [plasma membrane], Tween 80 [plasma membrane])
3. O2 + 3-octaprenyl-4-hydroxybenzoate + H+ + NADPH => H2O + 3,4-dihydroxy-5-all-trans-octaprenylbenzoate + NADP+
4. 3,4-dihydroxy-5-all-trans-octaprenylbenzoate + SAM => H+ + 3-methoxy-4-hydroxy-5-all-trans-octaprenylbenzoate + SAH
5. 3-methoxy-4-hydroxy-5-all-trans-octaprenylbenzoate + H+ => 2-methoxy-6-(all-trans-octaprenyl)phenol + CO2
6. H+ + NADPH + 2-methoxy-6-(all-trans-octaprenyl)phenol + O2 => H2O + NADP+ + 2-methoxy-6-all trans-octaprenyl-1,4-benzoquinol
   catalysed by: UbiH; UbiM
7. 2-methoxy-6-all trans-octaprenyl-1,4-benzoquinol + SAM => SAH + 6-methoxy-3-methyl-2-all-trans-octaprenyl-1,4-benzoquinol + H+
   catalysed by: UbiE
8. A(H2) + O2 + 6-methoxy-3-methyl-2-all-trans-octaprenyl-1,4-benzoquinol => 3-demethylubiquinol-8 + A + H2O
   catalysed by: UbiM; UbiF
9. SAM + 3-demethylubiquinol-8 => H+ + ubiquinol-8 + SAH
   catalysed by: UbiG (needs or is activated by L-dithiothreitol, Zn2+)

Pathway name: ubiquinol-8 biosynthesis (late decarboxylation)

Identifier: PWY-5870
